Ortholog: acid-sensing ion channel 5
KEGG ortholog K04832
Symbol: ASIC5, ACCN5

Pathways
Inflammatory mediator regulation of TRP channels (map04750)

Functional classification
KEGG Orthology (KO) > Brite Hierarchies > Protein families: signaling and cellular processes > Ion channels
Ion channels > Ligand-gated channels > Acid-sensing ion channel (ASIC)

Genes in model organisms
Homo sapiens (human): ASIC5
Mus musculus (house mouse): Asic5
Rattus norvegicus (rat): Asic5

Cross-references
GO: 0044736
TC: 1.A.6.1.3

References
Sakai H et al. Cloning and functional expression of a novel degenerin-like Na+ channel gene in mammals. J Physiol 519 Pt 2:323-33 (1999) PMID:10457052
